AlkB
Organism: Homo sapiens
Source: UniProt family, family

Members (8):
1. ALKBH1, ALKBH2, ALKBH3, ALKBH4, ALKBH5, ALKBH6, ALKBH7, ALKBH8